S-Acylglutathione (cpd12141) in ModelSEED biochemistry

formula C11H15N3O7RS, charge -1, mass 333.0; SMILES *C(=O)SC[C@H](NC(=O)CC[C@H]([NH3+])C(=O)[O-])C(=O)NCC(=O)[O-]

Synonyms: S-acylglutathionate anion

KEGG C02589; ChEBI 60058

Consumed in:
- H2O + S-Acylglutathione <=> GSH + Carboxylic acid (rxn05858, EC 3.1.2.7)
- H2O + S-Acylglutathione <=> GSH + a carboxylate (rxn49499)